# C4a-C6a:*-O6a:C2b+O4a-C2b+O6a
KEGG reaction class RC00218 (atom-type changes at the reaction centre, the different atoms and the matched atoms)

## Substrate-product pairs
  9-cis-Retinoic acid / 9-cis-Retinal
  Abscisate / Abscisic aldehyde
  2-trans,6-trans-Farnesal / Farnesoic acid
  trans-3-Chloroallyl aldehyde / trans-3-Chloroacrylic acid
  Sinapate / Sinapoyl aldehyde
  Ferulate / Coniferyl aldehyde
  2-Aminomuconate / 2-Aminomuconate semialdehyde
  Retinal / Retinoate
  Geranial / Geranic acid
  cis-3-Chloroacrylic acid / cis-3-Chloroallyl aldehyde
  Xanthoxin / Xanthoxic acid
  (1E,3E)-4-Hydroxybuta-1,3-diene-1,2,4-tricarboxylate / 4-Carboxy-2-hydroxymuconate semialdehyde
  2-Hydroxymuconate semialdehyde / 2-Hydroxymuconate

## Reactions
  9-cis-Retinal + Oxygen + H2O <=> 9-cis-Retinoic acid + Hydrogen peroxide (R08384)
  Abscisic aldehyde + H2O + Oxygen <=> Abscisate + Hydrogen peroxide (R06957)
  2-trans,6-trans-Farnesal + NAD+ + H2O <=> Farnesoic acid + NADH + H+ (R08146)
  9-cis-Retinal + NAD+ + H2O <=> 9-cis-Retinoic acid + NADH + H+ (R08385)
  trans-3-Chloroallyl aldehyde + H2O <=> trans-3-Chloroacrylic acid + 2 H+ (R05237)
  Sinapoyl aldehyde + NAD+ + H2O <=> Sinapate + NADH + H+ (R07441)
  Sinapoyl aldehyde + NADP+ + H2O <=> Sinapate + NADPH + H+ (R07442)
  Coniferyl aldehyde + H2O + NADP+ <=> Ferulate + NADPH + H+ (R05701)
  2-Aminomuconate semialdehyde + NAD+ + H2O <=> 2-Aminomuconate + H+ + NADH (R03889)
  Retinal + Oxygen + H2O <=> Retinoate + Hydrogen peroxide (R02125)
  Geranial + NAD+ + H2O <=> Geranic acid + NADH + H+ (R08086)
  cis-3-Chloroallyl aldehyde + H2O <=> cis-3-Chloroacrylic acid + 2 H+ (R05238)
  Retinal + NAD+ + H2O <=> Retinoate + NADH + H+ (R02123)
  Xanthoxin <=> Xanthoxic acid (R06955)
  Coniferyl aldehyde + H2O + NAD+ <=> Ferulate + NADH + H+ (R05700)
  4-Carboxy-2-hydroxymuconate semialdehyde + NADP+ + H2O <=> (1E,3E)-4-Hydroxybuta-1,3-diene-1,2,4-tricarboxylate + NADPH + H+ (R04453)
  2-Hydroxymuconate semialdehyde + NAD+ + H2O <=> 2-Hydroxymuconate + NADH + H+ (R02762)

## Pathways
  Geraniol degradation (rn00281)
  Benzoate degradation (rn00362)
  Tryptophan metabolism (rn00380)
  Chloroalkane and chloroalkene degradation (rn00625)
  Retinol metabolism (rn00830)
  Carotenoid biosynthesis (rn00906)
  Phenylpropanoid biosynthesis (rn00940)
  Insect hormone biosynthesis (rn00981)
  Metabolic pathways (rn01100)
  Biosynthesis of secondary metabolites (rn01110)
  Microbial metabolism in diverse environments (rn01120)
  Degradation of aromatic compounds (rn01220)

## Orthologs
  aldehyde dehydrogenase (NAD+) [EC:1.2.1.3] (K00128)
  aldehyde oxidase [EC:1.2.3.1] (K00157)
  retinal dehydrogenase [EC:1.2.1.36] (K07249)
  abscisic-aldehyde oxidase [EC:1.2.3.14] (K09842)
  aminomuconate-semialdehyde/2-hydroxymuconate-6-semialdehyde dehydrogenase [EC:1.2.1.32 1.2.1.85] (K10217)
  coniferyl-aldehyde dehydrogenase [EC:1.2.1.68] (K12355)
  geranial dehydrogenase [EC:1.2.1.86] (K17832)
  aminomuconate-semialdehyde dehydrogenase [EC:1.2.1.32] (K23234)
